MAP1B: pathway-derived functional interactions
Reactome functional interaction network. Organism: Homo sapiens.

- MAP1B is acted on by [activation] CSNK2A1, DAB1, DCC, LRP8, NTN1, RELN, VLDLR.
- MAP1B is functionally linked, without direction, to [same complex, shared input] DYNC1H1, PAFAH1B1.
- MAP1B is inhibited by (-) [inhibition] PPP2R5D.